Type: protein
Organism: Homo sapiens

Curated causal relations that act on it:
- PARP1 (Poly [ADP-ribose] polymerase 1) up-regulates the quantity of [this protein] by binding.
  Evidence (PMID 26895424; Homo sapiens): Non-homologous end-joining (NHEJ) is the dominant DSB repair pathway in human cells, but our understanding of how it operates in chromatin is limited. Here, we define a mechanism that plays a crucial role in regulating NHEJ in chromatin. This mechanism is initiated by DNA damage-associated poly(ADP-ribose) polymerase 1 (PARP1), which recruits the chromatin remodeler [this protein] through a poly(ADP-ribose)-binding domain. [this protein] in turn triggers rapid chromatin expansion and the deposition of histone variant H3.3 at sites of DNA damage.

Regulated entity: CHD2
Identifier: O14647
Protein name: ATP-dependent chromatin remodeler CHD2